# 2-Methylmaleate + H2O <=> D-threo-3-Methylmalate
KEGG reaction R03897

[Equation]
2-Methylmaleate + H2O <=> D-threo-3-Methylmalate

[Compounds]
* H2O (C00001, H2O)
* 2-Methylmaleate (C02226, C5H6O4)
* D-threo-3-Methylmalate (C06031, C5H8O5)

[Substrate-product pairs]
* 2-Methylmaleate / D-threo-3-Methylmalate (RC00977)

[Pathways]
* C5-Branched dibasic acid metabolism (map00660)
